CBX5
Type: protein
Organism: Homo sapiens
Identifier: P45973
Protein name: Chromobox protein homolog 5

Targets:
CBX5 up-regulates the activity of H3-3A by binding; target modified by methylation:Lys10. PMID 19111658
CBX5 up-regulates the activity of H3-4 by binding; target modified by methylation:Lys10. PMID 19111658
CBX5 up-regulates the activity of H3C1 by binding; target modified by methylation:Lys10. PMID 19111658
CBX5 up-regulates the activity of Histone H3 (protein family) by binding. PMID 19111658